C1a-C1b:*-S1a:C5a-C1c; C5a-C1c:O5a+*-*+N1a:C1a+C6a-C1b+C6a
KEGG reaction class RC00382 (atom-type changes at the reaction centre, the different atoms and the matched atoms)

[Substrate-product pairs]
- Pyruvate / L-Cysteine
- Pyruvate / D-Cysteine

[Reactions]
- L-Cysteine + H2O <=> Hydrogen sulfide + Pyruvate + Ammonia (R00782)
- D-Cysteine + H2O <=> Hydrogen sulfide + Ammonia + Pyruvate (R01874)

[Pathways]
- Cysteine and methionine metabolism (rn00270)
- D-Amino acid metabolism (rn00470)
- Metabolic pathways (rn01100)

[Orthologs]
- kynurenine---oxoglutarate transaminase / cysteine-S-conjugate beta-lyase / glutamine---phenylpyruvate transaminase [EC:2.6.1.7 4.4.1.13 2.6.1.64] (K00816)
- cystathionine gamma-lyase [EC:4.4.1.1] (K01758)
- cysteine-S-conjugate beta-lyase [EC:4.4.1.13] (K01760)
- D-cysteine desulfhydrase [EC:4.4.1.15] (K05396)
- cysteine-S-conjugate beta-lyase [EC:4.4.1.13] (K14155)
- cystathionine gamma-lyase / homocysteine desulfhydrase [EC:4.4.1.1 4.4.1.2] (K17217)
- L-cysteine desulfidase [EC:4.4.1.28] (K20021)
- L-cysteine desulfhydrase [EC:4.4.1.28] (K22207)
